# Aplindore fumarate (USAN)
KEGG drug D03214

Properties
* Formula: C18H18N2O3. C4H4O4
* Exact mass: 426.1427
* Mol weight: 426.42

Efficacy
* Antipsychotic

Targets
* DRD2
* DRD3

Pathways of the targets
* Neuroactive ligand-receptor interaction (hsa04080)
* Dopaminergic synapse (hsa04728)

Class
* Neuropsychiatric agent
* DG01472  Dopamine agonist

Classification
* Drug groups > Neuropsychiatric agent > DG01472  Dopamine agonist
* Target-based classification of drugs > G Protein-coupled receptors > Rhodopsin family > Dopamine > DRD2
* Target-based classification of drugs > G Protein-coupled receptors > Rhodopsin family > Dopamine > DRD3

Cross-references
* CAS: 189681-71-8
* PubChem: 17397367
* LigandBox: D03214
